mouse Cfh PMID:272929
Organism: Mus musculus
Type: Gene Ontology causal activity model

Activities:
1. activity of Cfh [direct assay: PMID 272929]
   is causally upstream of or within cellular response to cadmium ion [direct assay: PMID 272929] (In C57B6/J mice, an increased CFH level was found in renal blood and glomerular endothelial cells after Cd treatment)

Gene products: Cfh